Regulon: HrcA regulon
Species: Clostridium nexile DSM 1787
Database: RegPrecise 3
Biological process: Heat shock response
Effector: Heat shock
Regulator family: HrcA
Regulator locus tag: CLONEX_00289
Regulog: HrcA - Clostridia-3
Regulator type: Transcription factor
Regulation mode: repressor
Size: 7 genes in 6 operons
Method: comparative genomics reconstruction; positions are relative to the first gene's start codon

Regulated operons:
Operon clpB
  Site: TTAGCACTCACCCCTTGACAGTGCTAA at -89 (score 7.1)
  clpB (CLONEX_03685): ATP-dependent Clp protease ATP-binding subunit ClpB
Operon htpG
  Site: TTAGCACTCACTTTAAAAGAGTGCTAA at -92 (score 7.5)
  htpG (CLONEX_03837): Heat shock chaperone protein 90
Operon groEL
  Site: TTAGCACTCGGACAAAGTGAGTGCTAA at -375 (score 7)
  groEL (CLONEX_00414): Heat shock protein 60 family chaperone GroEL
Operon groES
  Site: TTAGCACTCGGACAAAGTGAGTGCTAA at -63 (score 7)
  groES (CLONEX_00415): Heat shock protein 60 family co-chaperone GroES
Operon hsp20-dnaJ2
  Site: TTAGCACTCACCTCTTGACAGTGCTAA at -136 (score 7.2)
  hsp20 (CLONEX_03691): Heat shock protein Hsp20
  dnaJ2 (CLONEX_03690): Chaperone protein DnaJ
Operon hrcA
  Site: TTAGCACTCGAAAGAATAGAGTGCTAA at -54 (score 7.3)
  hrcA (CLONEX_00290): heat-inducible transcription repressor HrcA
